Recon3D: Vitamin C metabolism
Organism: Homo sapiens
10 reactions and 10 genes.

1. Glucuronolactone reductase, EC 1.1.1.20
   L-Gulono-1,4-lactone + NADP+ <-> D-glucurono-6,3-lactone + H+ + NADPH  (cytosol)
   MetaNetX MNXR100269

2. D-Glucuronolactone:NAD+ oxidoreductase, EC 1.2.1.3
   D-glucurono-6,3-lactone + 2 H2O + NAD+ -> D-Glucarate + 3 H+ + NADH  (cytosol)
   Genes: ALDH9A1 or ALDH1A3 or ALDH3A2 or ALDH1A2 or ALDH3A1 or ALDH1A2 or ALDH1A1 or ALDH3B1 or ALDH1A2 or ALDH3B2
   MetaNetX MNXR100148

3. Uronolactonase, endoplasmic reticulum, EC 3.1.1.19
   D-Glucuronate + H+ <-> D-glucurono-6,3-lactone + H2O  (endoplasmic reticulum)
   MetaNetX MNXR105169

4. RE2898C
   Monodehydroascorbate -> Dehydroascorbate  (cytosol)

5. L-Dehydroascorbate lactonohydrolase, EC 3.1.1.17
   Dehydroascorbate + H2O -> 2,3-Dioxo-L-gulonate + H+  (cytosol)
   KEGG R04785; MetaNetX MNXR97151

6. 2,3-dioxo-L-gulonate:hydrogen peroxide oxireductase
   2,3-Dioxo-L-gulonate + Hydrogen peroxide -> 2 H+ + Oxalate + L-Threonate  (cytosol)
   MetaNetX MNXR97686

7. Dehydroascorbate oxidoreductase
   Dehydroascorbate + 2 Reduced glutathione -> L-Ascorbate + Oxidized glutathione + H+  (cytosol)

8. Ascorbic Acid Oxidase
   L-Ascorbate + 3 H+ + 2 Superoxide anion -> Dehydroascorbate + 2 Hydrogen peroxide  (cytosol)

9. Dehydroascorbate Reductase
   Dehydroascorbate + NADPH -> L-Ascorbate + NADP+  (cytosol)
   Genes: GLRX or GLRX2 or GLRX2

10. Gluconolactonase, endoplasmic reticulum, EC 3.1.1.17, 3.1.1.25
   L-gulonate + H+ <-> L-Gulono-1,4-lactone + H2O  (endoplasmic reticulum)
   Rhea 42519, 42518; KEGG R02933; MetaNetX MNXR100250